Pathway figure: Neuroendocrine control of pituitary and gonadal function
Paper: The biology of infertility: research advances and clinical challenges. Martin M Matzuk, et al. Nat Med. 2008 Nov;14(11):1197-1213. PMC3786590, F3
Text mining of the figure suggests these Homo sapiens genes: ARC, KISS1, KISS1R, GNRHR, FSHR
Text mining of the figure suggests these Mus musculus genes: Arc, Kiss1, Gnrhr, Fshr

Caption: Neuroendocrine control of pituitary and gonadal function. The hypothalamus, which has a number of nuclei and pathways that affect reproductive behavior, secretes a key decapeptide, GnRH, that binds to its receptor, GnRHR, on the gonadotropes and is involved in induction of sexual maturity through its regulation of the synthesis and secretion of the pituitary gonadotropins FSH and LH. Kisspeptin (KISS1), secreted from neurons whose cell bodies are located in the anteroventral periventricular (AVPV) and arcuate (ARC) nuclei of the hypothalamus, signals through its receptor (KISSR1) to regulate pulsatile secretion of GnRH from additional hypothalamic neurons and thus affects the pathway at a higher level. FSH and LH have key roles on the gonads in both sexes, being involved in folliculogenesis, ovulation and steroidogenesis in females while functioning in gonadal growth, steroidogenesis and spermatogenesis in males. During pregnancy, human chorionic gonadotropin (hCG) production from the early placenta takes over the role of LH, stimulating the ovarian corpus luteum to produce progesterone, which, in turn, stimulates the uterus and maintains pregnancy. Equally important are a number of peptide (for example, inhibin (INH)) and steroidogenic (that is, estradiol and testosterone) feedback systems from the gonads to the pituitary and hypothalamus. Multiple mutations in this axis have been identified in humans and mice ().
